Pathway figure: Conceptual schematic of e-cigarette aerosol–induced inflammatory signaling and barrier disruption in gingival tissue models
Paper: Vape flavoring chemicals and oral fibroblast viability. Minsoo Kang, et al. Anat Cell Biol. 2026 Jun 30;59(2). PMC13291692, F3

Caption: Conceptual schematic of e-cigarette aerosol–induced inflammatory signaling and barrier disruption in gingival tissue models. Compared with air-exposed controls, aerosol-treated mucosa shows increased TNF-α and IL-6 release, epithelial disorganization, and mucosal barrier damage. These changes amplify local inflammatory cascades and tissue injury. The depicted pathways and graphical elements represent qualitative trends synthesized from the included studies and do not correspond to pooled experimental measurements or meta-analytic data. Figure created using https://www.biorender.com/
